miR-6745-TIMP1 axis inhibits cell growth and metastasis in gastric cancer
miR-6745-TIMP1 axis inhibits cell growth and metastasis in gastric cancer. Hui Liu, et al. Aging (Albany NY). 2021 Nov 15;13(21):24402-24416. PMC8610132, F7

Schematic diagram of roles of miR-6745-TIMP1 axis on Wnt/β-catenin signaling and its function in gastric tumorigenesis. Under normal non-transformed conditions, miR-6745 binds to the 3-UTR in the TIMP1 mRNA and down-regulates TIMP1 protein levels. In GC, there is reduced levels of miR-6745 leading to elevated TIMP1 expression and activation of the Wnt/β-catenin signaling pathway.

Automatic matches of the figure's words to Homo sapiens gene names (unchecked): TIMP1, CTNNB1, MIR6745
